Ligand: Sphinganine
Organism: Mus musculus

Receptors in cell-cell communication lists:
Trpm3 (Transient receptor potential cation channel subfamily M member 3): listed by MEBOCOST; metabolite receptor; channel